Air Pollutants (part 14 of 72)
Homo sapiens, Comparative Toxicogenomics Database, MeSH D000393

- [Air Pollutants results in increased abundance of Particulate Matter] which results in increased expression of CRIP1 mRNA (PMID 37586242)
- [Smoke results in increased abundance of Air Pollutants] which results in increased expression of CRIP1 mRNA (PMID 38245732)
- [Air Pollutants results in increased abundance of Particulate Matter analog] which results in decreased expression of CRIP2 mRNA (PMID 38156290)
- [Air Pollutants results in increased abundance of Particulate Matter] which results in decreased expression of CRIP2 mRNA (PMID 38156290)
- [Smoke results in increased abundance of Air Pollutants] which results in increased expression of CRIP2 mRNA (PMID 38245732)
- [Air Pollutants results in increased abundance of Particulate Matter] which results in decreased expression of CRIPT mRNA (PMID 37586242)
- [Air Pollutants results in increased abundance of Particulate Matter] which results in decreased expression of CRISPLD1 mRNA (PMID 37586242)
- [Smoke results in increased abundance of Air Pollutants] which results in increased expression of CRKL mRNA (PMID 38245732)
- [Air Pollutants results in increased abundance of Particulate Matter analog] which results in decreased expression of CRLF1 mRNA (PMID 38156290)
- [Air Pollutants results in increased abundance of Particulate Matter] which results in decreased expression of CRLF1 mRNA (PMID 38156290)
- [Air Pollutants results in increased abundance of Particulate Matter] which results in increased expression of CRLF2 mRNA (PMID 37586242)
- [Air Pollutants results in increased abundance of Particulate Matter] which results in decreased expression of CRLF3 mRNA (PMID 37586242)
- [Air Pollutants results in increased abundance of [Acrolein co-treated with methacrylaldehyde co-treated with alpha-pinene co-treated with Ozone]] which results in increased oxidation of CRLS1 mRNA (PMID 32699268)
- [Smoke results in increased abundance of Air Pollutants] which results in decreased expression of CRLS1 mRNA (PMID 38245732)
- [Air Pollutants results in increased abundance of Ozone] which affects the expression of CRNKL1 mRNA (PMID 35430440)
- [Air Pollutants results in increased abundance of Particulate Matter] which results in decreased expression of CRNKL1 mRNA (PMID 37586242)
- [Air Pollutants results in increased abundance of Particulate Matter] which results in decreased expression of CROCCP3 mRNA (PMID 38156290)
- [Air Pollutants results in increased abundance of Particulate Matter] which results in increased expression of CROCCP3 mRNA (PMID 37586242)
- [Air Pollutants results in increased abundance of Particulate Matter] which results in decreased expression of CROT mRNA (PMID 37586242)
- [Smoke results in increased abundance of Air Pollutants] which results in decreased expression of CROT mRNA (PMID 38245732)
- [Air Pollutants results in increased abundance of Ozone] which affects the expression of CRTAP mRNA (PMID 35430440)
- [Smoke results in increased abundance of Air Pollutants] which results in decreased expression of CRTAP mRNA (PMID 38245732)
- [Air Pollutants results in increased abundance of [Acrolein co-treated with methacrylaldehyde co-treated with alpha-pinene co-treated with Ozone]] which results in increased expression of CRY1 mRNA (PMID 32699268)
- [Air Pollutants results in increased abundance of Particulate Matter] which results in decreased expression of CRY1 mRNA (PMID 37586242)
- [Air Pollutants results in increased abundance of Particulate Matter] which results in increased expression of CRY1 mRNA (PMID 38156290)
- [Air Pollutants results in increased abundance of Particulate Matter] which results in decreased expression of CRYBA2 mRNA (PMID 38200189)
- [Air Pollutants results in increased abundance of Particulate Matter] which results in decreased expression of CRYBB3 mRNA (PMID 38200189)
- [Air Pollutants results in increased abundance of Particulate Matter] which results in increased expression of CRYBB3 mRNA (PMID 37586242)
- [[Coal results in increased abundance of Smoke] which results in increased abundance of Air Pollutants] which results in increased expression of CRYBB3 mRNA (PMID 26468118)
- [Air Pollutants results in increased abundance of Particulate Matter] which results in decreased expression of CRYBG1 mRNA (PMID 37586242)
- [Air Pollutants results in increased abundance of Particulate Matter] which results in decreased expression of CRYBG3 mRNA (PMID 37586242)
- [Air Pollutants results in increased abundance of Particulate Matter] which results in increased expression of CRYGN mRNA (PMID 37586242)
- [Air Pollutants results in increased abundance of Particulate Matter] which results in decreased expression of CRYZ mRNA (PMID 37586242)
- [Air Pollutants results in increased abundance of Ozone] which affects the expression of CRYZL1 mRNA (PMID 35430440)
- [Air Pollutants results in increased abundance of Ozone] which affects the expression of CSAD mRNA (PMID 35430440)
- [Air Pollutants results in increased abundance of Particulate Matter] which results in increased expression of CSAD mRNA (PMID 37586242)
- [Air Pollutants results in increased abundance of Particulate Matter] which results in increased expression of CSAG3 mRNA (PMID 37586242)
- [Air Pollutants results in increased abundance of Ozone] which affects the expression of CSE1L mRNA (PMID 35430440)
- [Air Pollutants results in increased abundance of Particulate Matter] which results in decreased expression of CSE1L mRNA (PMID 37586242)
- [Air Pollutants results in increased abundance of Particulate Matter analog] which results in decreased expression of CSF1 mRNA (PMID 38156290)
- [Air Pollutants results in increased abundance of Particulate Matter] which results in decreased expression of CSF1 mRNA (PMID 38156290)
- [[Air Pollutants results in increased abundance of Particulate Matter] co-treated with [TNF protein co-treated with IFNG protein]] results in increased secretion of CSF2 protein (PMID 32487172)
- [Air Pollutants results in increased abundance of Particulate Matter] which results in increased secretion of CSF2 protein (PMID 32487172)
- Atorvastatin inhibits the reaction [Air Pollutants results in increased expression of CSF2 mRNA] (PMID 19482827)
- Atorvastatin inhibits the reaction [Air Pollutants results in increased expression of CSF2 protein] (PMID 19482827)
- [Smoke results in increased abundance of Air Pollutants] which results in decreased expression of CSF2 mRNA (PMID 38245732)
- [Air Pollutants results in increased abundance of Ozone] which affects the expression of CSF2RA mRNA (PMID 35430440)
- [Air Pollutants results in increased abundance of Particulate Matter analog] which results in increased expression of CSF3 mRNA (PMID 38156290)
- [Air Pollutants results in increased abundance of Particulate Matter] which results in increased expression of CSF3 mRNA (PMID 38156290)
- [Air Pollutants results in increased abundance of Vehicle Emissions] which results in increased expression of CSF3 mRNA (PMID 26039251)
- [Air Pollutants results in increased abundance of Ozone] which affects the expression of CSF3R mRNA (PMID 35430440)
- [Air Pollutants results in increased abundance of Particulate Matter analog] which results in decreased expression of CSF3R mRNA (PMID 38156290)
- [Air Pollutants results in increased abundance of Particulate Matter] which results in decreased expression of CSF3R mRNA (PMID 38156290)
- [[Coal results in increased abundance of Smoke] which results in increased abundance of Air Pollutants] which results in increased expression of CSF3R mRNA (PMID 26468118)
- [Air Pollutants results in increased abundance of Particulate Matter] which results in decreased expression of CSGALNACT2 mRNA (PMID 37586242)
- [Air Pollutants results in increased abundance of Particulate Matter] which results in increased expression of CSGALNACT2 mRNA (PMID 38156290)
- [[Coal results in increased abundance of Smoke] which results in increased abundance of Air Pollutants] which results in increased expression of CSNK1A1L mRNA (PMID 26468118)
- [Air Pollutants results in increased abundance of Ozone] which affects the expression of CSNK1D mRNA (PMID 35430440)
- [Air Pollutants results in increased abundance of Ozone] which affects the expression of CSNK1G1 mRNA (PMID 35430440)
- [Air Pollutants results in increased abundance of Ozone] which affects the expression of CSNK1G2 mRNA (PMID 35430440)
- [Air Pollutants results in increased abundance of [Acrolein co-treated with methacrylaldehyde co-treated with alpha-pinene co-treated with Ozone]] which results in increased expression of CSNK1G3 mRNA (PMID 32699268)
- [Air Pollutants results in increased abundance of [Acrolein co-treated with methacrylaldehyde co-treated with alpha-pinene co-treated with Ozone]] which results in increased oxidation of CSNK2A1 mRNA (PMID 32699268)
- [Air Pollutants results in increased abundance of Ozone] which affects the expression of CSNK2A1 mRNA (PMID 35430440)
- [Air Pollutants results in increased abundance of Ozone] which affects the expression of CSNK2A2 mRNA (PMID 35430440)
- [Air Pollutants results in increased abundance of Particulate Matter analog] which results in decreased expression of CSPG4 mRNA (PMID 38156290)
- [Air Pollutants results in increased abundance of Particulate Matter] which results in decreased expression of CSPG4 mRNA (PMID 38156290)
- [Smoke results in increased abundance of Air Pollutants] which results in increased expression of CSPP1 mRNA (PMID 38245732)
- [Air Pollutants results in increased abundance of [Acrolein co-treated with methacrylaldehyde co-treated with alpha-pinene co-treated with Ozone]] which results in decreased expression of and results in increased oxidation of CSRNP1 mRNA (PMID 32699268)
- [Air Pollutants results in increased abundance of Ozone] which affects the expression of CSRNP1 mRNA (PMID 35430440)
- [Air Pollutants results in increased abundance of Particulate Matter] which results in increased expression of CSRNP1 mRNA (PMID 38156290)
- [Air Pollutants results in increased abundance of Particulate Matter] which results in increased expression of CSRNP2 mRNA (PMID 38156290)
- [Air Pollutants results in increased abundance of Particulate Matter] which results in decreased expression of CSRNP3 mRNA (PMID 38156290)
- [Air Pollutants results in increased abundance of [Acrolein co-treated with methacrylaldehyde co-treated with alpha-pinene co-treated with Ozone]] which results in decreased expression of CSRP1 mRNA (PMID 32699268)
- [Air Pollutants results in increased abundance of Particulate Matter analog] which results in increased expression of CSRP1-AS1 mRNA (PMID 38156290)
- [Air Pollutants results in increased abundance of Particulate Matter] which results in increased expression of CSRP1-AS1 mRNA (PMID 38156290)
- [Air Pollutants results in increased abundance of Particulate Matter] which results in increased expression of CST1 mRNA (PMID 37586242)
- [Smoke results in increased abundance of Air Pollutants] which results in increased expression of CST1 mRNA (PMID 38245732)
- [[Coal results in increased abundance of Smoke] which results in increased abundance of Air Pollutants] which results in increased expression of CST4 mRNA (PMID 26468118)
- [Smoke results in increased abundance of Air Pollutants] which affects the expression of CST6 mRNA (PMID 38245732)
- [Air Pollutants results in increased abundance of Ozone] which affects the expression of CSTA mRNA (PMID 35430440)
- [Smoke results in increased abundance of Air Pollutants] which results in decreased expression of CSTA mRNA (PMID 38245732)
- [Air Pollutants results in increased abundance of [Acrolein co-treated with methacrylaldehyde co-treated with alpha-pinene co-treated with Ozone]] which results in increased oxidation of CSTF1 mRNA (PMID 32699268)
- [Air Pollutants results in increased abundance of Particulate Matter] which results in decreased expression of CSTF2 mRNA (PMID 37586242)
- [Air Pollutants results in increased abundance of Ozone] which affects the expression of CSTF2T mRNA (PMID 35430440)
- [Air Pollutants results in increased abundance of Particulate Matter] which results in decreased expression of CSTF2T mRNA (PMID 37586242)
- [Air Pollutants results in increased abundance of [Acrolein co-treated with methacrylaldehyde co-treated with alpha-pinene co-treated with Ozone]] which results in increased oxidation of CSTPP1 mRNA (PMID 32699268)
- [Smoke results in increased abundance of Air Pollutants] which results in increased expression of CSTPP1 mRNA (PMID 38245732)
- [Air Pollutants results in increased abundance of Particulate Matter] which results in increased expression of CTAG2 mRNA (PMID 37586242)
- [Air Pollutants results in increased abundance of [Acrolein co-treated with methacrylaldehyde co-treated with alpha-pinene co-treated with Ozone]] which results in increased oxidation of CTBP1 mRNA (PMID 32699268)
- [Air Pollutants results in increased abundance of Ozone] which affects the expression of CTBP1 mRNA (PMID 35430440)
- [Air Pollutants results in increased abundance of Particulate Matter] which results in increased expression of CTBP1-DT mRNA (PMID 37586242)
- [Air Pollutants results in increased abundance of Ozone] which affects the expression of CTBP2 mRNA (PMID 35430440)
- [Air Pollutants results in increased abundance of Particulate Matter] which results in decreased expression of CTBS mRNA (PMID 37586242)
- [Air Pollutants results in increased abundance of [Acrolein co-treated with methacrylaldehyde co-treated with alpha-pinene co-treated with Ozone]] which results in decreased expression of CTC1 mRNA (PMID 32699268)
- [Air Pollutants results in increased abundance of [Acrolein co-treated with methacrylaldehyde co-treated with alpha-pinene co-treated with Ozone]] which results in decreased expression of CTCF mRNA (PMID 32699268)
- [Air Pollutants results in increased abundance of Ozone] which affects the expression of CTCF mRNA (PMID 35430440)
- [Air Pollutants results in increased abundance of Ozone] which affects the expression of CTDNEP1 mRNA (PMID 35430440)
- [Air Pollutants results in increased abundance of Ozone] which affects the expression of CTDP1 mRNA (PMID 35430440)
- [Air Pollutants results in increased abundance of [Acrolein co-treated with methacrylaldehyde co-treated with alpha-pinene co-treated with Ozone]] which results in increased oxidation of CTDSP1 mRNA (PMID 32699268)
- [Air Pollutants results in increased abundance of Particulate Matter] which results in decreased expression of CTDSP1 mRNA (PMID 38156290)
- [Air Pollutants results in increased abundance of Particulate Matter] which results in decreased expression of CTDSPL mRNA (PMID 38156290)
- [Smoke results in increased abundance of Air Pollutants] which results in decreased expression of CTDSPL mRNA (PMID 38245732)
- [Air Pollutants results in increased abundance of Particulate Matter analog] which results in increased expression of CTH mRNA (PMID 38156290)
- [Air Pollutants results in increased abundance of Particulate Matter] which results in decreased expression of CTH mRNA (PMID 37586242)
- [Air Pollutants results in increased abundance of Particulate Matter] which results in increased expression of CTH mRNA (PMID 38156290)
- [Air Pollutants results in increased abundance of Particulate Matter] which results in decreased expression of CTHRC1 mRNA (PMID 37586242)
- [Air Pollutants results in increased abundance of Particulate Matter] which results in decreased expression of CTIF mRNA (PMID 38156290)
- [Air Pollutants results in increased abundance of [Acrolein co-treated with methacrylaldehyde co-treated with alpha-pinene co-treated with Ozone]] which results in increased expression of and results in increased oxidation of CTNNA1 mRNA (PMID 32699268)
- [Air Pollutants results in increased abundance of [Acrolein co-treated with methacrylaldehyde co-treated with alpha-pinene co-treated with Ozone]] which results in increased oxidation of CTNNAL1 mRNA (PMID 32699268)
- [Air Pollutants results in increased abundance of Ozone] which results in decreased expression of CTNNAL1 mRNA (PMID 29791759)
- [Air Pollutants results in increased abundance of Ozone] which results in decreased expression of CTNNAL1 protein (PMID 29791759)
- [Air Pollutants results in increased abundance of Particulate Matter] which results in decreased expression of CTNNAL1 mRNA (PMID 37586242)
- [[Coal results in increased abundance of Smoke] which results in increased abundance of Air Pollutants] which results in decreased expression of CTNNAL1 mRNA (PMID 26468118)
- CTNNAL1 protein inhibits the reaction [[Air Pollutants results in increased abundance of Ozone] which results in increased expression of TGFB1 protein] (PMID 29791759)
- CTNNAL1 protein inhibits the reaction [[Air Pollutants results in increased abundance of Ozone] which results in increased expression of TWIST1 mRNA] (PMID 29791759)
- [Air Pollutants results in increased abundance of [Acrolein co-treated with methacrylaldehyde co-treated with alpha-pinene co-treated with Ozone]] which affects the expression of and affects the oxidation of CTNNB1 mRNA (PMID 32699268)
- [Air Pollutants results in increased abundance of [Acrolein co-treated with methacrylaldehyde co-treated with alpha-pinene co-treated with Ozone]] which results in increased expression of and results in increased oxidation of CTNND1 mRNA (PMID 32699268)
- [Air Pollutants results in increased abundance of [Acrolein co-treated with methacrylaldehyde co-treated with alpha-pinene co-treated with Ozone]] which results in decreased expression of and results in increased oxidation of CTPS1 mRNA (PMID 32699268)
- [Air Pollutants results in increased abundance of Particulate Matter] which results in decreased expression of CTPS1 mRNA (PMID 37586242)
- [Air Pollutants results in increased abundance of Ozone] which affects the expression of CTR9 mRNA (PMID 35430440)
- [Air Pollutants results in increased abundance of Particulate Matter] which results in decreased expression of CTR9 mRNA (PMID 37586242)
- [Air Pollutants results in increased abundance of Ozone] which affects the expression of CTRC mRNA (PMID 35430440)
- [Air Pollutants results in increased abundance of Ozone] which affects the expression of CTRL mRNA (PMID 35430440)
- [Air Pollutants results in increased abundance of Particulate Matter] which results in decreased expression of CTSA mRNA (PMID 38200189)
- [Air Pollutants results in increased abundance of Particulate Matter] which results in decreased expression of CTSB mRNA (PMID 38156290)
- [Air Pollutants results in increased abundance of Ozone] which affects the expression of CTSC mRNA (PMID 35430440)
- [Air Pollutants results in increased abundance of Particulate Matter] which results in decreased expression of CTSC mRNA (PMID 37586242)
- [Air Pollutants results in increased abundance of [Acrolein co-treated with methacrylaldehyde co-treated with alpha-pinene co-treated with Ozone]] which results in increased oxidation of CTSD mRNA (PMID 32699268)
- [Air Pollutants results in increased abundance of Particulate Matter] which results in increased expression of CTSD mRNA (PMID 37586242)
- [Air Pollutants results in increased abundance of Particulate Matter] which results in increased expression of CTSE mRNA (PMID 37586242)
- [Air Pollutants results in increased abundance of Particulate Matter] which results in decreased expression of CTSF mRNA (PMID 38156290)
- [Air Pollutants results in increased abundance of Particulate Matter] which results in decreased expression of CTSG mRNA (PMID 38200189)
- [Air Pollutants results in increased abundance of Ozone] which affects the expression of CTSK mRNA (PMID 35430440)
- [Air Pollutants results in increased abundance of Particulate Matter analog] which results in decreased expression of CTSK mRNA (PMID 38156290)
- [Air Pollutants results in increased abundance of Particulate Matter] which results in decreased expression of CTSK mRNA (PMID 38156290)
- [Air Pollutants results in increased abundance of Particulate Matter analog] which results in increased expression of CTSL mRNA (PMID 38156290)
- [Air Pollutants results in increased abundance of [Particulate Matter co-treated with Nitrogen Dioxide]] which results in increased expression of CTSL mRNA (PMID 35091019)
- [Air Pollutants results in increased abundance of Particulate Matter] which results in decreased expression of CTSL mRNA (PMID 37586242)
- [Air Pollutants results in increased abundance of Particulate Matter] which results in increased expression of CTSL mRNA (PMID 38156290)
- [Air Pollutants results in increased abundance of Ozone] which affects the expression of CTSS mRNA (PMID 35430440)
- [Air Pollutants results in increased abundance of Particulate Matter] which results in decreased expression of CTSS mRNA (PMID 38156290)
- [Air Pollutants results in increased abundance of Particulate Matter] which results in decreased expression of CTSV mRNA (PMID 38156290)
- [Air Pollutants results in increased abundance of Particulate Matter] which results in decreased expression of CTTNBP2NL mRNA (PMID 37586242)
- [Air Pollutants results in increased abundance of Particulate Matter analog] which results in decreased expression of CTXN1 mRNA (PMID 38156290)
- [Air Pollutants results in increased abundance of Particulate Matter] which results in decreased expression of CTXN1 mRNA (PMID 38156290)
- [Smoke results in increased abundance of Air Pollutants] which results in increased expression of CTXN1 mRNA (PMID 38245732)
- [Air Pollutants results in increased abundance of [Acrolein co-treated with methacrylaldehyde co-treated with alpha-pinene co-treated with Ozone]] which results in increased expression of CUEDC1 mRNA (PMID 32699268)
- [Air Pollutants results in increased abundance of Ozone] which affects the expression of CUEDC1 mRNA (PMID 35430440)
- [Air Pollutants results in increased abundance of Particulate Matter] which results in decreased expression of CUEDC2 mRNA (PMID 37586242)
- [Air Pollutants results in increased abundance of Ozone] which affects the expression of CUL2 mRNA (PMID 35430440)
- [Air Pollutants results in increased abundance of Particulate Matter] which results in decreased expression of CUL2 mRNA (PMID 37586242)
- [Air Pollutants results in increased abundance of [Acrolein co-treated with methacrylaldehyde co-treated with alpha-pinene co-treated with Ozone]] which results in increased oxidation of CUL3 mRNA (PMID 32699268)
- [Air Pollutants results in increased abundance of [Acrolein co-treated with methacrylaldehyde co-treated with alpha-pinene co-treated with Ozone]] which results in decreased expression of CUL4A mRNA (PMID 32699268)
- [Air Pollutants results in increased abundance of Ozone] which affects the expression of CUL9 mRNA (PMID 35430440)
- [Air Pollutants results in increased abundance of Particulate Matter] which results in decreased expression of CUTC mRNA (PMID 37586242)
- [Air Pollutants results in increased abundance of [Acrolein co-treated with methacrylaldehyde co-treated with alpha-pinene co-treated with Ozone]] which results in increased oxidation of CUX1 mRNA (PMID 32699268)
- [Air Pollutants results in increased abundance of Ozone] which affects the expression of CWC15 mRNA (PMID 35430440)
- [Smoke results in increased abundance of Air Pollutants] which results in decreased expression of CWC15 mRNA (PMID 38245732)
- [Air Pollutants results in increased abundance of Ozone] which affects the expression of CWC25 mRNA (PMID 35430440)
- [Air Pollutants results in increased abundance of Particulate Matter] which results in decreased expression of CWC27 mRNA (PMID 37586242)
- [Air Pollutants results in increased abundance of Ozone] which affects the expression of CX3CR1 mRNA (PMID 35430440)
- [Air Pollutants results in increased abundance of Ozone] which results in increased expression of CX3CR1 mRNA (PMID 26035830)
- [Air Pollutants results in increased abundance of Particulate Matter analog] which results in decreased expression of CXADR mRNA (PMID 38156290)
- [Air Pollutants results in increased abundance of Particulate Matter] which results in decreased expression of CXADR mRNA (PMID 38156290)
- [Air Pollutants results in increased abundance of Particulate Matter analog] which results in increased expression of CXCL1 mRNA (PMID 38156290)
- [Air Pollutants results in increased abundance of Particulate Matter] which results in increased expression of CXCL1 mRNA (PMID 37586242)
- [Air Pollutants results in increased abundance of Vehicle Emissions] which results in increased expression of CXCL1 mRNA (PMID 26039251)
- [Smoke results in increased abundance of Air Pollutants] which results in decreased expression of CXCL1 mRNA (PMID 38245732)
- [Air Pollutants results in increased abundance of Particulate Matter] which results in decreased expression of CXCL10 mRNA (PMID 38156290)
- [Air Pollutants results in increased abundance of Particulate Matter analog] which results in increased expression of CXCL11 mRNA (PMID 38156290)
- [Air Pollutants results in increased abundance of Particulate Matter] which results in decreased expression of CXCL11 mRNA (PMID 38156290)
- [Air Pollutants results in increased abundance of Particulate Matter] which results in decreased expression of CXCL12 mRNA (PMID 37586242)
- [Air Pollutants results in increased abundance of Particulate Matter analog] which results in decreased expression of CXCL14 mRNA (PMID 38156290)
- [Air Pollutants results in increased abundance of Particulate Matter] which results in decreased expression of CXCL14 mRNA (PMID 38156290)
- [Air Pollutants results in increased abundance of Particulate Matter] which results in increased expression of CXCL16 mRNA (PMID 38156290)
- [Air Pollutants results in increased abundance of Particulate Matter] which results in increased expression of CXCL17 mRNA (PMID 37586242)
- [Air Pollutants results in increased abundance of Particulate Matter analog] which results in increased expression of CXCL2 mRNA (PMID 38156290)
- [Air Pollutants results in increased abundance of Particulate Matter] which results in increased expression of CXCL2 mRNA (PMID 37586242, 38156290)
- [Air Pollutants results in increased abundance of Vehicle Emissions] which results in increased expression of CXCL2 mRNA (PMID 26039251)
- [Air Pollutants results in increased abundance of Particulate Matter analog] which results in increased expression of CXCL3 mRNA (PMID 38156290)
- [Air Pollutants results in increased abundance of Particulate Matter] which results in increased expression of CXCL3 mRNA (PMID 26382838, 38156290)
- [Air Pollutants results in increased abundance of Particulate Matter analog] which results in increased expression of CXCL5 mRNA (PMID 38156290)
- [Air Pollutants results in increased abundance of Particulate Matter] which results in decreased expression of CXCL5 mRNA (PMID 38200189)
- [Air Pollutants results in increased abundance of Particulate Matter] which results in increased expression of CXCL5 mRNA (PMID 38156290)
- 3-(4-methylphenylsulfonyl)-2-propenenitrile inhibits the reaction [[Air Pollutants results in increased abundance of Ozone] which results in increased secretion of CXCL8 protein] (PMID 21621609)
- Acetylcysteine inhibits the reaction [[Air Pollutants results in increased abundance of Particulate Matter] which results in increased expression of CXCL8 mRNA] (PMID 29731195)
- [Air Pollutants results in increased abundance of Nitrogen Oxides] which affects the expression of CXCL8 mRNA (PMID 28151741)
- [Air Pollutants results in increased abundance of Ozone] which results in increased expression of CXCL8 mRNA (PMID 22196529, 28046113)
- [Air Pollutants results in increased abundance of Ozone] which results in increased expression of CXCL8 protein (PMID 22196529)
- [Air Pollutants results in increased abundance of Ozone] which results in increased secretion of CXCL8 protein (PMID 21621609)
- [Air Pollutants results in increased abundance of Particulate Matter analog] which results in increased expression of CXCL8 mRNA (PMID 38156290)
- [[Air Pollutants results in increased abundance of Particulate Matter] co-treated with [TNF protein co-treated with IFNG protein]] results in increased secretion of CXCL8 protein (PMID 32487172)
- [Air Pollutants results in increased abundance of Particulate Matter] which affects the secretion of CXCL8 protein (PMID 29843032)
- [Air Pollutants results in increased abundance of Particulate Matter] which results in increased expression of and results in decreased secretion of CXCL8 protein (PMID 26382838)
- [Air Pollutants results in increased abundance of Particulate Matter] which results in increased expression of CXCL8 mRNA (PMID 25847963, 26382838, 28649040)
- [Air Pollutants results in increased abundance of Particulate Matter] which results in increased expression of CXCL8 protein (PMID 25847963, 35795853)
- [Air Pollutants results in increased abundance of Particulate Matter] which results in increased secretion of CXCL8 protein (PMID 29731195, 30278417, 32487172)
- [Air Pollutants results in increased abundance of [Sulfur Dioxide co-treated with Nitrogen Dioxide]] which affects the secretion of CXCL8 protein (PMID 35736886)
- [Air Pollutants results in increased abundance of Vehicle Emissions] which results in increased expression of CXCL8 mRNA (PMID 26039251, 35150043)
- [Ascorbic Acid co-treated with neohesperidin co-treated with pycnogenols co-treated with Tocopherols co-treated with Hyaluronic Acid] inhibits the reaction [[Air Pollutants results in increased abundance of Vehicle Emissions] which results in increased expression of CXCL8 mRNA] (PMID 35150043)
- Atorvastatin inhibits the reaction [Air Pollutants results in increased expression of CXCL8 mRNA] (PMID 19482827)
